L-asparagine biosynthesis III (tRNA-dependent)

Organisms with evidence: Deinococcus radiodurans, Synechococcus elongatus PCC 7942 = FACHB-805, Escherichia coli str. K-12 substr. MG1655, Rattus norvegicus, Homo sapiens, Escherichia coli B str. REL606, Saccharomyces cerevisiae
Source: MetaCyc

Identifier: PWY490-4
Synonyms: L-asparaginyl-tRNAasn biosynthesis via transamidation
Pathway class: L-asparagine Biosynthesis; Aminoacyl-tRNA Charging
Expected taxonomic range: Archaea; Bacteria
Key reactions: aspartyl-tRNAAsn amidotransferase [multifunctional]; aspartyl-tRNAAsn amidotransferase [multifunctional]

Reactions in order:
1. tRNAAsn + L-aspartate + ATP => an L-aspartyl-[tRNAAsn] + diphosphate + AMP (EC 6.1.1.23; RXN490-3616)
   enzyme: aspartyl-tRNAAsn synthetase [Deinococcus radiodurans], encoded by aspS2 (DR_1055)
2. ATP + an L-aspartyl-[tRNAAsn] => ADP + a 4-phosphooxy-L-aspartyl-[tRNAAsn] (RXN-20080)
   enzyme: aspartyl-tRNAAsn amidotransferase [multifunctional] [Deinococcus radiodurans], encoded by gatC (DR_1275), gatB (DR_2555), gatA (DR_1856)
   enzyme: aspartyl-tRNAAsn amidotransferase [multifunctional] [Synechococcus elongatus], encoded by gatC (Q31KR7), gatB (Synpcc7942_0118), gatA (Synpcc7942_2117)
3. L-glutamine + H2O => L-glutamate + ammonia + H+ (EC 3.5.1.38, 3.5.1.2; GLUTAMIN-RXN)
   enzyme: glutaminase [Escherichia coli], encoded by glsA (b0485); inhibited by Mn2+, phosphate, Mg2+, ampicillin (competitive)
   enzyme: glutaminase [Escherichia coli], encoded by glsB (b1524); inhibited by Mn2+, Mg2+, phosphate
   enzyme: glutaminase [Escherichia coli], encoded by asnB (b0674); located in cytosol
   enzyme: glutaminase B, gene not recorded (protein glutaminase B monomer); activated by Ca2+, boric acid, Mg2+, Mn2+, L-glutamate (allosteric), diphosphate, triphosphate, AMP; inhibited by adenosine tetraphosphate, NADPH, L-glutamate (competitive), ADP, ATP, NADP+, boric acid, NADH, NAD+
   enzyme: glutaminase [Rattus norvegicus], encoded by Gls2 (P28492); activated by ammonium
   enzyme: glutaminase, gene not recorded (protein glutaminase A monomer); inhibited by p-hydroxymercuribenzoate, Ag+, N5-methyl-L-glutamine (competitive), Cu2+, Pb2+, Hg2+, L-glutamate (competitive), 6-diazo-5-oxo-L-norleucine (irreversible), γ-glutamyl-ethylamide (competitive)
   enzyme: glutaminase [Homo sapiens], encoded by GLS; located in mitochondrion
   enzyme: glutaminase [Escherichia coli B str. REL606], encoded by ybaS, yneH
   enzyme: glutaminase [Saccharomyces cerevisiae], encoded by SNZ1 (YMR096W), SNO1 (YMR095C)
4. a 4-phosphooxy-L-aspartyl-[tRNAAsn] + ammonia => an L-asparaginyl-[tRNAAsn] + phosphate (RXN-20081)
   enzyme: aspartyl-tRNAAsn amidotransferase [multifunctional] [Deinococcus radiodurans], encoded by gatC (DR_1275), gatB (DR_2555), gatA (DR_1856)
   enzyme: aspartyl-tRNAAsn amidotransferase [multifunctional] [Synechococcus elongatus], encoded by gatC (Q31KR7), gatB (Synpcc7942_0118), gatA (Synpcc7942_2117)
   follows step 2

Genes (13): aspS2, gatC, gatB, gatA, glsA, glsB, asnB, Gls2, GLS, ybaS, yneH, SNZ1, SNO1
